Pathway figure: Diverse lysosome mediated and autophagy lysosome pathway dependent targeted protein degradation strategies
Paper: Targeted protein degradation: species, diseases and efficient utilization. Tian Yue, et al. J Transl Med. 2026;24(NA). PMC12853942, F2

Caption: Schematic illustration of diverse lysosome mediated and autophagy lysosome pathway dependent targeted protein degradation strategies. The diagram depicts that LYTACs recruit LTRs at the cell membrane to form ternary complexes with POI, which then undergo mesh protein mediated endocytosis, traffic to endosomes, and are ultimately delivered to lysosomes for degradation. The AbTACs mediate the formation of EGFR-AbTAC-POI ternary complexes, these complexes are internalized into endosomes and subsequently directed to lysosomes. Additionally, a pathway involving K63-linked polyubiquitination of POI allows recognition by autophagy receptors, triggering autophagosome formation and subsequent delivery to lysosomes for degradation
